Peptidoglycan biosynthesis in Clostridium botulinum (strain Okra / Type B1)

Class: Cell wall biogenesis

Member: D-alanine--D-alanine ligase, gene ddl (CLD_0290), UniProt B1IEG9, EC 6.3.2.4
  2 D-alanine + ATP = D-alanyl-D-alanine + ADP + phosphate + H(+) [RHEA:11224]
  Cofactors: Mg(2+), Mn(2+)
  Location: Cytoplasm
  Function: Cell wall formation.
  Evidence for the pathway: by sequence model
Member: UDP-N-acetylenolpyruvoylglucosamine reductase, gene murB (CLD_1130), UniProt B1IFW4, EC 1.3.1.98
  UDP-N-acetyl-alpha-D-muramate + NADP(+) = UDP-N-acetyl-3-O-(1-carboxyvinyl)-alpha-D-glucosamine + NADPH + H(+) [RHEA:12248]
  Cofactors: FAD
  Location: Cytoplasm
  Evidence for the pathway: by sequence model
Member: UDP-N-acetylmuramate--L-alanine ligase, gene murC (CLD_0935), UniProt B1IH05, EC 6.3.2.8
  UDP-N-acetyl-alpha-D-muramate + L-alanine + ATP = UDP-N-acetyl-alpha-D-muramoyl-L-alanine + ADP + phosphate + H(+) [RHEA:23372]
  Location: Cytoplasm
  Function: Cell wall formation.
  Evidence for the pathway: by sequence model
Member: UDP-N-acetylmuramoylalanine--D-glutamate ligase, gene murD (CLD_0974), UniProt B1IGJ0, EC 6.3.2.9
  UDP-N-acetyl-alpha-D-muramoyl-L-alanine + D-glutamate + ATP = UDP-N-acetyl-alpha-D-muramoyl-L-alanyl-D-glutamate + ADP + phosphate + H(+) [RHEA:16429]
  Location: Cytoplasm
  Evidence for the pathway: by sequence model
Member: UDP-N-acetylglucosamine--N-acetylmuramyl-(pentapeptide) pyrophosphoryl-undecaprenol N-acetylglucosamine transferase, gene murG (CLD_1813), UniProt B1IKH3, EC 2.4.1.227
  di-trans,octa-cis-undecaprenyl diphospho-N-acetyl-alpha-D-muramoyl-L-alanyl-D-glutamyl-meso-2,6-diaminopimeloyl-D-alanyl-D-alanine + UDP-N-acetyl-alpha-D-glucosamine = di-trans,octa-cis-undecaprenyl diphospho-[N-acetyl-alpha-D-glucosaminyl-(1->4)]-N-acetyl-alpha-D-muramoyl-L-alanyl-D-glutamyl-meso-2,6-diaminopimeloyl-D-alanyl-D-alanine + UDP + H(+) [RHEA:31227]
  Location: Cell membrane; Peripheral membrane protein; Cytoplasmic side
  Function: Cell wall formation. Catalyzes the transfer of a GlcNAc subunit on undecaprenyl-pyrophosphoryl-MurNAc-pentapeptide (lipid intermediate I) to form undecaprenyl-pyrophosphoryl-MurNAc-(pentapeptide)GlcNAc (lipid intermediate II).
  Evidence for the pathway: by sequence model
Member: Glutamate racemase, gene murI (CLD_0921), UniProt B1IH18, EC 5.1.1.3
  L-glutamate = D-glutamate [RHEA:12813]
  Function: Provides the (R)-glutamate required for cell wall biosynthesis.
  Evidence for the pathway: by sequence model
